# ITGB8
Organism: Homo sapiens
Protein name: Integrin beta-8

Ligands in cell-cell communication lists:
TGFB1 (Transforming growth factor beta-1 proprotein): listed by CellTalkDB, Cellinker (via LIANA), ConnectomeDB2025, EMBRACE (via LIANA), LIANA consensus, LRdb, NicheNet v1, NicheNet v2, OmniPath ligrecextra, Qiao 2014, Ramilowski 2015, connectomeDB2020, iTALK; secreted ligand; literature supported; predicted; growth factor; PMID 11970960, 27033701, 31955848, 22278742, 28117447, 36008481, 12415008, 25383667, 33961781, 25617764, 16189514, 31792290
COL4A1 (Collagen alpha-1(IV) chain): listed by CellTalkDB, ConnectomeDB2025, EMBRACE (via LIANA), LRdb, NicheNet v1, NicheNet v2, OmniPath ligrecextra, Ramilowski 2015, Raredon 2019, connectomeDB2020, iTALK; secreted ligand; inferred from the human pair; literature supported; stimulation; Collagens; PMID 7542940
FN1 (Fibronectin): listed by CellTalkDB, ConnectomeDB2025, EMBRACE (via LIANA), LRdb, NicheNet v1, NicheNet v2, OmniPath ligrecextra, Ramilowski 2015, Raredon 2019, connectomeDB2020, iTALK; secreted ligand; inferred from the human pair; literature supported; stimulation; Fibronectin; PMID 7542940, 9117344, 24658351, 17158881, 27033701
LAMA1 (Laminin subunit alpha-1): listed by CellTalkDB, ConnectomeDB2025, EMBRACE (via LIANA), HPMR (via LIANA), LRdb, NicheNet v1, NicheNet v2, OmniPath ligrecextra, Ramilowski 2015, connectomeDB2020, iTALK; secreted ligand; inferred from the human pair; literature supported; stimulation; PMID 7542940
VTN (Vitronectin): listed by CellTalkDB, ConnectomeDB2025, EMBRACE (via LIANA), LRdb, NicheNet v1, NicheNet v2, OmniPath ligrecextra, Ramilowski 2015, connectomeDB2020, iTALK; secreted ligand; literature supported; stimulation; PMID 11156415
LAMB1 (Laminin subunit beta-1): listed by ConnectomeDB2025, HPMR (via LIANA), NicheNet v2; inferred from the human pair; PMID 7542940
COL1A1 (Collagen alpha-1(I) chain): listed by NicheNet v1, NicheNet v2
COL2A1 (Collagen alpha-1(II) chain): listed by NicheNet v1, NicheNet v2
LAMC3 (Laminin subunit gamma-3): listed by NicheNet v1, NicheNet v2
COL4A3 (Collagen alpha-3(IV) chain): listed by NicheNet v2
DUSP18 (Dual specificity protein phosphatase 18): listed by HPMR (via LIANA)
TGFB3 (Transforming growth factor beta-3 proprotein): listed by NicheNet v1; predicted